ALOX12 (arachidonate 12-lipoxygenase)
Signalling relations curated in SPIKE. Organism: Homo sapiens.

Interacts with: ANPEP (Y2H) [PMID 10727209]; PLA2G2A [PMID 15474031]; ITGB4 (IP) [PMID 16713569]; LMNA (Y2H) [PMID 10727209]; TRIB1 (Y2H) [PMID 10727209]